Candidate Homo sapiens genes, from OCR of the figure and alias matching: JAK2, STAT6, JAK3, JAK1, STAT4, STAT5B, STAT3, STAT5A, STAT1, STAT2, TYK2

Caption: Signal transducer and activator of transcription (STAT) targeting strategies. (A) Cytokine receptor antagonists or receptor-directed monoclonal antibodies. Blocking activation of growth factor/cytokine receptors with monoclonal antibodies might be beneficial., (B) Tyrosine kinase inhibitors. Inhibition of upstream tyrosine kinases, such as Janus family tyrosine kinase (JAK), breakpoint cluster region-abelson tyrosine kinase, FMS-related tyrosine kinase 3, and sarcoma (Schmidt-Ruppin A-2) viral oncogene homolog (avian), with resultant downregulation of STATs has proven to be the most effective STAT-targeting strategy.,,,,,,,– (C) Phosphotyrosine phosphatases,,, (D) suppressors of cytokine signaling proteins,, and (E) protein inhibitors of activated STATs, are negative regulators of STAT activity. Activating these molecules represents another promising therapeutic approach., (F) Peptidomimetic inhibitors of STAT dimerization directly and selectively target STATs., (G) Targeting STAT nucleocytoplasmic shuttling. (H) Antisense oligodeoxynucleotides and small interfering RNA molecules cause selective STAT mRNA inhibition.– (I) Disruption of STAT-DNA binding by G-quartets and decoy oligonucleotides.,, (J) Dominant-negative STAT_isoforms inhibit STAT signaling pathway and tumor growth.,,,, (K) Arsenic trioxide indirectly decreases STAT activation by direct protein tyrosine kinase (PTK) inhibition.,– (L) Novel platinum (IV) compounds directly bind to STAT molecule and block DNA-binding activity., P, phosphorus; Onco-PTK, oncogenic PTK.
Paper: Targeting Signal Transducer and Activator of Transcription Signaling Pathway in Leukemias. Mustafa Benekli, et al. J Clin Oncol. 2009 Sep 10;27(26):4422-4432. PMC2744278, F4
Pathway figure: Signal transducer and activator of transcription (STAT) targeting strategies
